cyclic (2R)-2,3-bisphosphoglycerate (cpd41103) in ModelSEED biochemistry

formula C3H3O9P2, charge -3; SMILES O=C([O-])[C@H]1COP(=O)([O-])OP(=O)([O-])O1; InChIKey PZJOIILIPTVGFU-UWTATZPHSA-K

Synonyms: (6R)-2,4-dioxido-1,3,5,2,4-trioxadiphosphepane-6-carboxylate 2,4-dioxide

ChEBI 79081

Consumed in:
- ADP + Phosphate + cyclic (2R)-2,3-bisphosphoglycerate => ATP + H+ + DPG (rxn51543)
- H2O + cyclic (2R)-2,3-bisphosphoglycerate => 2 H+ + DPG (rxn55247)